Adipogenesis
Bos taurus pathway, WikiPathways WP987
This pathway was inferred from Homo sapiens pathway WP236 with a 94.0% conversion rate.
Classified as: signaling pathway pertinent to development

The different classess of factors involved in adipogenesis are shown. Adipogenesis is the process by which fat cells differentiate from predadipocytes to adipocytes (fat cells). Adipose tissue, composed of white and brown adipose tissue, is composed of adipocytes. This pathway is primarily studied to understand factors that contribute to obesity and diabetes. Transcriptional and hormonal regulators of adipocyte formation are indicated.


Also drawn, without a connecting line: Inhibitors of Preadipocyte to Adipocyte Transition (WNT10B, DLK (DLK1), GATA3, GATA2, NDN, WNT5B, WNT1, GATA4); Transcription Factors/Modulators (PPARD, CREB1, CEBPB, RXRA, RARA, NR1H3, SREBF1, PPARG, MEF2A, MEF2B, MEF2C, MEF2D, CEBPD, NCOA1, PPARA, MBNL1, RXRG, NR2F1, NRIP1, RORA, NCOR1, NCOR2, CEBPA); Miscellaneous Factors (PTGIS, MIXL1, ID3, STAT5A, STAT5B, DDIT3, LIF, CYP26A1, CYP26B1, RBL1, ASIP, MIF, SERPINE1, SCD, TWIST1, RB1, RBL2, CDKN1A, E2F1, SP1, HMGA1, GADD45A, GADD45B, BMP1, BMP2, BMP3, BMP4, FOXO1, KLF5, FOXC2, NCOA2, STAT3, STAT2, STAT1, STAT6, SOCS1, SOCS3, CNTFR, LIFR, IL6ST, OSM, CTNNB1, SMAD3, FZD1, DVL1, HNF1A, FRZB, TRIB3, CUGBP1 (CELF1), HIF1A, KLF6, KLF7, SFRP4, KLF15, EGR2, EBF1, EPAS1, AHR, CISD1, WWTR1, GDF10, PCK1, PCK2, E2F4); Adipocyte Secretory Products (TNF, OB (LEP), RETN, DF, ADIPOQ, PLIN2, AGT, IL6, NAMPT, SPOCK1, ADPN); Insulin Action Genes (IRS1, IRS4, IRS2, IRS3P); Possible Lipodystrophy Genes (BSCL2, LMNA, AGPAT2, ZMPSTE24, LPIN1, LPIN2, LPIN3); Fully Differentiated Adipocyte Markers (LPL, FAS, SLC2A4, GTF3A, PLIN (PLIN1), PPARGC1A, UCP1, HSL (LIPE)); Growth Factors/Hormones (IGF-I (IGF1), GH1, GR-A (NR3C1), TGFB1, INS, PRLR)

Members (130): IGF1, PTGIS, PPARD, CREB1, MIXL1, GH1, ID3, WNT10B, STAT5A, STAT5B, DLK1, NR3C1, DDIT3, LIF, CEBPB, CYP26A1, CYP26B1, RXRA, RARA, NR1H3, LPL, SREBF1, FAS, RBL1, GATA3, GATA2, PPARG, MEF2A, MEF2B, MEF2C, MEF2D, ASIP, TNF, MIF, TGFB1, SERPINE1, SLC2A4, SCD, TWIST1, LEP, RETN, DF, GTF3A, RB1, RBL2, ADIPOQ, PLIN2, AGT, CDKN1A, E2F1, SP1, HMGA1, PLIN1, IL6, GADD45A, GADD45B, CEBPD, BMP1, BMP2, BMP3, BMP4, NDN, FOXO1, KLF5, FOXC2, PPARGC1A, NCOA1, NCOA2, PPARA, STAT3, STAT2, STAT1, STAT6, SOCS1, SOCS3, CNTFR, LIFR, IL6ST, MBNL1, OSM, CTNNB1, UCP1, WNT5B, WNT1, SMAD3, FZD1, DVL1, HNF1A, RXRG, FRZB, INS, NAMPT, SPOCK1, TRIB3, GATA4, NR2F1, NRIP1, RORA, PRLR, ADPN, CELF1, HIF1A, KLF6, KLF7, SFRP4, NCOR1, NCOR2, KLF15, EGR2, EBF1, EPAS1, AHR, CISD1, WWTR1, GDF10, IRS1, IRS4, BSCL2, LMNA, AGPAT2, ZMPSTE24, LPIN1, LPIN2, LIPE, PCK1, PCK2, CEBPA, IRS2, LPIN3, E2F4

Diagram labels: Preadipocyte; Differentiated adipocyte
References:
- Rosen ED et al. (2000) Molecular regulation of adipogenesis. Annu Rev Cell Dev Biol. PMID 11031233